st8sia5, ST8 alpha-N-acetyl-neuraminide alpha-2,8-sialyltransferase 5 (Danio rerio)

Lipid-related gene in the LIPID MAPS Proteome Database (LMP011996). Gene ID 553754. UniProt Q0P7H3, Q0P7H4.

Synonyms: siat 8E; st8Sia V
GO function: sialyltransferase activity (IEA)
GO process: protein glycosylation (IEA)
GO component: integral component of Golgi membrane (IEA)
Domains: Glycosyl transferase, family 29; Sialyltransferase